Aspartate biosynthesis in Acetobacter pomorum
Subsystem of Ankrah2021 - Genome scale metabolic model of Drosophila gut microbe Acetobacter pomorum (BioModels MODEL2002040003), a genome-scale metabolic model of Acetobacter pomorum. It holds 2 reactions and 6 genes.

- L-Glutamate + Oxaloacetate ⇌ 2-Oxoglutarate + L-Aspartate in the cytoplasm. Aspartate transaminase (EC 2.6.1.1), encoded by ApDm4_2198 or ApDm4_1058 or ApDm4_2154 or ApDm4_2695 or ApDm4_1057.
- L-Asparagine + H2O → L-Aspartate + Ammonium in the cytoplasm. L-asparaginase (EC 3.5.1.1), encoded by ApDm4_0302.

Genes: ApDm4_2198, ApDm4_1058, ApDm4_2154, ApDm4_2695, ApDm4_1057, ApDm4_0302